Regulated entity: PKM
Type: protein
Organism: Homo sapiens
Identifier: P14618
Protein name: Pyruvate kinase PKM

Curated causal relations that act on it:
1. L-serine (chemical) up-regulates the activity of PKM by chemical activation.
  Evidence (PMID 23064226; Homo sapiens): We show that serine can bind to and activate human PKM2, and that PKM2 activity in cells is reduced in response to serine deprivation.
2. ACP1 (Low molecular weight phosphotyrosine protein phosphatase) up-regulates the activity of PKM by dephosphorylation.
  Evidence (PMID 30251652; Homo sapiens): Indeed, it is evident that LMW-PTP, hydrolyzing phosphotyrosine residues, contributes to maintain PKM2 in its active form. We speculate that this effect is in large part due to LMW-PTP inhibition, which leads a fast PKM2 phosphorylation and inactivation. we demonstrate that in melanoma cells the overexpression of LMW-PTP is functional to maintain PKM2 in its dephosphorylate status – the tetrameric, "full active" form - which is retained in the cytoplasm
3. CDC25A (M-phase inducer phosphatase 1) up-regulates the activity of PKM by dephosphorylation at Ser37 (MCRLDIDsPPITARN).
  Evidence (PMID 27485204; Homo sapiens): Cdc25A dephosphorylates PKM2 at S37, and promotes PKM2 dependent beta-catenin transactivation and c-Myc-upregulated expression of the glycolytic genes GLUT1, PKM2 and LDHA, and of CDC25A; thus, Cdc25A upregulates itself in a positive feedback loop. Cdc25A dephosphorylates PKM2 at S37, and promotes PKM2-dependent β-catenin transactivation and c-Myc-upregulated expression of the glycolytic genes GLUT1, PKM2 and LDHA, and of CDC25A; thus, Cdc25A upregulates itself in a positive feedback loop.
4. EGLN3 (Prolyl hydroxylase EGLN3) up-regulates the activity of PKM by hydroxylation at Pro403 (EELRRLApITSDPTE), Pro408 (LAPITSDpTEATAVG).
  Evidence (PMID 21620138; Homo sapiens, HeLa cell): Interaction of PKM2 with prolyl hydroxylase 3 (PHD3) enhances PKM2 binding to HIF-1α and PKM2 coactivator function. Mass spectrometry and anti-hydroxyproline antibody assays demonstrate PKM2 hydroxylation on proline-403/408. PHD3 knockdown inhibits PKM2 coactivator function, reduces glucose uptake and lactate production, and increases O(2) consumption in cancer cells.
5. MAPK8 (Mitogen-activated protein kinase 8) up-regulates the activity of PKM by phosphorylation at Thr365 (CIMLSGEtAKGDYPL).
  Evidence (PMID 26258887; Homo sapiens, HEK-293T cell): Active JNK1 specifically activates PKM2 but not PKM1. Mechanistically, PARP14 inhibits the pro-apoptotic kinase JNK1, which results in the activation of PKM2 through phosphorylation of Thr365.
6. PIM2 (Serine/threonine-protein kinase pim-2) stabilizes PKM by phosphorylation at Thr454 (RAPIIAVtRNPQTAR).
  Evidence (PMID 24142698; Homo sapiens): Importantly, we found that PIM2 could directly phosphorylate PKM2 on the Thr-454 residue, resulting in an increase of PKM2 protein levels.
  Evidence (PMID 24142698; Homo sapiens): Here, we identified the protein-serine/threonine kinase PIM2, a known oncogene, as a novel binding partner of PKM2. The interaction between PIM2 and PKM2 was confirmed by multiple biochemical approaches in vitro and in cultured cells. Importantly, we found that PIM2 could directly phosphorylate PKM2 on the Thr-454 residue, resulting in an increase of PKM2 protein levels. Compared with wild type, PKM2 with the phosphorylation-defective mutation displayed a reduced effect on glycolysis
7. TRIB2 (Tribbles homolog 2) up-regulates the activity of PKM by phosphorylation at Ser37 (MCRLDIDsPPITARN).
  Evidence (PMID 35790734; Homo sapiens, A-549 cell): This study demonstrated that TRIB2, not a "pseudokinase", has the kinase activity to directly phosphorylate PKM2 at serine 37 in cancer cells.
8. CREB1 (Cyclic AMP-responsive element-binding protein 1) increases the expression of PKM by transcriptional regulation (indirect).
  Evidence (PMID 16308421; Homo sapiens): In fasted mammals, glucose homeostasis is maintained through induction of the camp response element-binding protein (creb) coactivator transducer of regulated creb activity 2 (torc2), which stimulates the gluconeogenic program in concert with the forkhead factor foxo1
  Evidence (PMID 20577053; Homo sapiens): In fasted mammals, glucose homeostasis is maintained through induction of the camp response element-binding protein (creb) coactivator transducer of regulated creb activity 2 (torc2), which stimulates the gluconeogenic program in concert with the forkhead factor foxo1
9. SREBF1 (Sterol regulatory element-binding protein 1) increases the expression of PKM by transcriptional regulation.
  Evidence (PMID 20577053; Homo sapiens): Well-described targets of srebp-1 and the carbohydrate response element binding protein (chrebp), which include the following: fatty acid synthase (fas), acetyl coa carboxylase (acc1), and liver pyruvate kinase (l-pk)
  Evidence (PMID 16308421; Homo sapiens): Well-described targets of srebp-1 and the carbohydrate response element binding protein (chrebp), which include the following: fatty acid synthase (fas), acetyl coa carboxylase (acc1), and liver pyruvate kinase (l-pk)
10. Alkannin (chemical) down-regulates the activity of PKM by chemical inhibition.
  Evidence (PMID 21516121; Homo sapiens, MCF-7 cell, A-549 cell): Shikonin and its analogs inhibit cancer cell glycolysis by targeting tumor pyruvate kinase-M2.  Shikonin and alkannin are potent inhibitors of recombinant human PKM2 Shikonin and alkannin significantly inhibited the glycolytic rate, as manifested by cellular lactate production and glucose consumption in drug-sensitive and resistant cancer cell lines (MCF-7, MCF-7/Adr, MCF-7/Bcl-2, MCF-7/Bcl-x(L) and A549) that primarily express PKM2.
11. Shikonin (chemical) down-regulates the activity of PKM by chemical inhibition.
  Evidence (PMID 21516121; Homo sapiens): Shikonin and its analogs inhibit cancer cell glycolysis by targeting tumor pyruvate kinase-M2.  Shikonin and alkannin are potent inhibitors of recombinant human PKM2 Shikonin and alkannin significantly inhibited the glycolytic rate, as manifested by cellular lactate production and glucose consumption in drug-sensitive and resistant cancer cell lines (MCF-7, MCF-7/Adr, MCF-7/Bcl-2, MCF-7/Bcl-x(L) and A549) that primarily express PKM2.
12. PTPN6 (Tyrosine-protein phosphatase non-receptor type 6) down-regulates the activity of PKM by dephosphorylation at Tyr105 (FASDPILyRPVAVAL).
  Evidence (PMID 26959741; Homo sapiens): SHP-1 dephosphorylates PKM2 at Y105 to inhibit nuclear function of PKM2 and determines the efficacy of targeted drugs. SHP-1 directly dephosphorylated PKM2 at Y105 and further decreased the proliferative activity of PKM2; similar effects were found in sorafenib-treated hepatocellular carcinoma cells. SHP-1 dephosphorylates p-PKM2Y105 and further affects the nucleus-related cell proliferation.
13. CDK6 (Cyclin-dependent kinase 6) down-regulates the activity of PKM by phosphorylation.
  Evidence (PMID 28607489; Homo sapiens): Here, using human cancer cells and patient-derived xenografts in mice, we show that the cyclin D3-CDK6 kinase phosphorylates and inhibits the catalytic activity of two key enzymes in the glycolytic pathway, 6-phosphofructokinase and pyruvate kinase M2.
14. CyclinD3/CDK6 (complex: CCND3, CDK6) down-regulates the activity of PKM by phosphorylation at Ser37 (MCRLDIDsPPITARN).
  Evidence (PMID 28607489; Homo sapiens, T-lymphocyte): Here, using human cancer cells and patient-derived xenografts in mice, we show that the cyclin D3–CDK6 kinase phosphorylates and inhibits the catalytic activity of two key enzymes in the glycolytic pathway, 6-phosphofructokinase and pyruvate kinase M2. Phosphomimicking mutants of PFKP (S679E) or PKM2 (S37E) displayed decreased catalytic activity
  Evidence (PMID 28607489; Homo sapiens, T-cell acute lymphoblastic leukemia cell): We show that the cyclin D3-CDK6 kinase phosphorylates and inhibits the catalytic activity of two key enzymes in the glycolytic pathway, 6-phosphofructokinase and pyruvate kinase M2. Phosphomimicking mutants of PFKP (S679E) or PKM2 (S37E) displayed decreased catalytic activity, which was not further affected by pre-incubation with cyclin D3-CDK6 (Extended Data Fig. 3a, b).
15. EGFR (Epidermal growth factor receptor) down-regulates the activity of PKM by phosphorylation at Tyr148 (KITLDNAyMEKCDEN).
  Evidence (PMID 26759242; Homo sapiens, MDA-MB-468 cell): EGFR binds to and phosphorylates PKM2 to inhibit its activity.